MNXR102644: phthiocol synthesis

Reaction: menadione (MNXM2397) + O2 (MNXM735438) + NADPH (MNXM738702) = NADP(+) (MNXM5) + Phthiocol (oxidized) (MNXM91274) + H2O (WATER)
Not balanced or not checked.
Compounds:
- menadione (MNXM2397; chebi:28869), C11H8O2, charge 0, SMILES CC1=CC(=O)C2=CC=CC=C2C1=O
- O2 (MNXM735438; chebi:15379), O2, charge 0, SMILES O=O
- NADPH (MNXM738702; chebi:57783), C21H26N7O17P3, charge -4, SMILES NC(=O)C1=CN([C@@H]2O[C@H](COP(=O)([O-])OP(=O)([O-])OC[C@H]3O[C@@H](N4C=NC5=C4N=CN=C5N)[C@H](OP(=O)([O-])[O-])[C@@H]3O)[C@@H](O)[C@H]2O)C=CC1
- NADP(+) (MNXM5; chebi:58349), C21H25N7O17P3, charge -3, SMILES NC(=O)C1=CC=C[N+]([C@@H]2O[C@H](COP(=O)([O-])OP(=O)([O-])OC[C@H]3O[C@@H](N4C=NC5=C4N=CN=C5N)[C@H](OP(=O)([O-])[O-])[C@@H]3O)[C@@H](O)[C@H]2O)=C1
- Phthiocol (oxidized) (MNXM91274; biggM:phthcl)
- H2O (WATER; mnx:WATER), H2O, charge 0, SMILES [H]O[H]

The same reaction in each source database:
- BiGG PHTHCLS: H2O H2O + Nicotinamide adenine dinucleotide phosphate + Phthiocol (oxidized) = H+ + Nicotinamide adenine dinucleotide phosphate - reduced + O2 O2 + Menadione
- ModelSEED rxn10849 (phthiocol synthesis; PHTHCLS): NADPH + O2 + Menadione = H2O + NADP + phthiocol (oxidized)
